Pathway figure: Norepinephrine (NE)/p38 mitogen-activated protein kinase (MAPK) signalling in T-lineage cells
Paper: Activation of p38 mitogen-activated protein kinase by norepinephrine in T-lineage cells. Melissa D LaJevic, et al. Immunology. 2011 Feb;132(2):197-208. PMC3050443, F6

Caption: Proposed mechanism of norepinephrine (NE)/p38 mitogen-activated protein kinase (MAPK) signalling in T-lineage cells. NE stimulation of beta-adrenergic receptors (βARs) on T-lineage cells induces signalling events activating the classical Gs protein/adenylyl cyclase (AC)/cyclic AMP (cAMP)/protein kinase A (PKA) pathway and leading to the dually phosphorylated, active form of p38 MAPK. Although the events relating PKA and p38 remain unidentified, the process of activation involves p38 kinase activity. Downstream events of p38 MAPK activation include phosphorylation of activating transcription factor-2 (ATF-2), upregulation of FasL mRNA and cell death, which may be directly related. These events might contribute to the decreased cellularity and thymocyte number, and increased apoptosis, observed in the thymus of stressed mice., Dashed lines represent as-yet-undefined steps in the mechanism.
